# RRAGD
Type: protein
Organism: Homo sapiens
Identifier: Q9NQL2
Protein name: Ras-related GTP-binding protein D

Targets:
RRAGD up-regulates RPTOR by binding; target in mTORC1. PMID 20006481
RRAGD up-regulates mTORC1 (complex) by binding. PMID 20006481
RRAGD is a component of RAGAD (complex). PMID 20381137
RRAGD is a component of RAGBD (complex). PMID 20381137